Category: Flagellar centriole
Organism: Homo sapiens
Source: HPA subcellular, main location

Members (9):
1. AK8, ARMC9, CIMAP1D, DNAI4, FSCB, IQCA1, LRIT1, POC1A, TSGA10